Pathway figure: ALFY-Controlled DVL3 Autophagy Regulates Wnt Signaling, Determining Human Brain Size
Paper: ALFY-Controlled DVL3 Autophagy Regulates Wnt Signaling, Determining Human Brain Size. Rotem Kadir, et al. PLoS Genet. 2016 Mar;12(3):e1005919. PMC4805177, F5
Possible Homo sapiens genes, matched automatically to the figure's text: FUT3, WDFY3, DVL3, KLK3, SH2B2, CTNNB1, MMUT, WNT1, WNT2, WNT2B, WNT3, WNT3A, WNT4, WNT6, WNT7A, WNT7B, WNT8A, WNT8B, WNT9A, WNT9B, WNT10A, WNT10B, WNT11, WNT16, WNT5A, WNT5B

Caption: Proper embryonic brain development and size are achieved through clonal expansion of apical progenitors (APs), followed by expansion of basal progenitors (BPs). The first step is clonal expansion of the AP cell layer: AP cells undergo a series of Wnt signaling-induced proliferative symmetrical divisions. Due to Wnt signaling activation, DVL3 levels increase and the β-catenin destruction complex is recruited to the membrane, preventing it from phosphorylating β-catenin, leading to accumulation of β-catenin in the cytoplasm and eventually in the nucleus. This triggers activation of Wnt signaling-specific genes that allow the APs to further proliferate and maintain their progenitor identity, generating the first clonal expansion in the developing brain. Once there is sufficient number of AP cells, ALFY attenuates Wnt signaling by autophagy-mediated removal of DVL3, allowing the β-catenin destruction complex to phosphorylate β-catenin, resulting in its removal from the cytoplasm. This attenuation of the Wnt signaling enables the cells to start asymmetric differentiative divisions, generating the second critical layer in the developing brain, the BPs. The BPs will continue to proliferate and eventually differentiate to generate neuronal cells. In the absence of appropriate ALFY activity (right panel) DVL3 levels remain high, resulting in elevated β-catenin levels and high activation of the Wnt signaling pathway. This lack of attenuation of Wnt signaling prevents proper generation of the BP cell layer and therefore reduces the generation of differentiated neurons. We believe that this locks the AP cells in successive rounds of symmetrical proliferative divisions, further expanding their population at the expense of generating the crucial BP cell layer, resulting in major reduction of BPs. Since the AP layer is confined in space, this expansion of APs cells is limited and will not compensate for the lack of BPs. It is the BP cell layer that demonstrates the most significant difference between primates and rodents and is believed to be responsible for determining the final size of the primate brain []. Thus, lack of BP cells in the developing brain eventually leads to reduced number of neurons and microcephaly.
